Hydracrylic acid (cpd00745) in ModelSEED biochemistry

formula C3H5O3, charge -1, mass 89.0; SMILES O=C([O-])CCO; InChIKey ALRHLSYJTWAHJZ-UHFFFAOYSA-M

Synonyms: 3-Hydroxypropanoate; 3-Hydroxypropanoic acid; 3-Hydroxypropionate; 3-Hydroxypropionic acid; 3-hydropropionic acid; 3-hydroxypropanoate; 3-hydroxypropanoic acid; 3-hydroxypropionate

KEGG C01013; MetaCyc 3-HYDROXY-PROPIONATE; ChEBI 16510; BiGG 3hpp

Formed in:
- ADP + Phosphate + 3-Hydroxypropanoyl-CoA <=> ATP + CoA + Hydracrylic acid (rxn02260, EC 3.1.2.4, 6.2.1.-)
- H2O + 3-Hydroxypropanoyl-CoA => CoA + H+ + Hydracrylic acid (rxn02261, EC 3.1.2.4)
- PPi + AMP + 3-Hydroxypropanoyl-CoA <=> ATP + CoA + Hydracrylic acid (rxn16146, EC 6.2.1.36)
- H2O + DMSP => H+ + Methyl sulfide + Hydracrylic acid (rxn21235, EC 4.4.1.-)
- 2 H2O + Acrylyl-CoA => CoA + H+ + Hydracrylic acid (rxn21286)
- 2 H2O + DMSP-CoA => CoA + 2 H+ + Methyl sulfide + Hydracrylic acid (rxn25823)
- H2O + NAD + 3-Hydroxypropanal => NADH + 2 H+ + Hydracrylic acid (rxn26348, EC 1.2.1.-)
- Hydracrylic acid [inside] <=> Hydracrylic acid [outside] (rxn29193)
- 3-Hydroxypropanoyl-CoA => CoA + Hydracrylic acid (rxn30871)
- H2O + 3-Hydroxypropanal + NAD-P-OR-NOP <=> 2 H+ + Hydracrylic acid + NADH-P-OR-NOP (rxn41558, EC 1.2.1.99)
- H2O + 3,3'-thiodipropanoate <=> Hydracrylic acid + 3-mercaptopropanoic acid (rxn44337)
Consumed in:
- NAD + Hydracrylic acid <=> NADH + H+ + 3-Oxopropanoate (rxn01174, EC 1.1.1.59)
- NADP + Hydracrylic acid <=> NADPH + H+ + 3-Oxopropanoate (rxn16149, EC 1.1.1.-, 1.1.1.298)
- ATP + NADPH + CoA + H+ + Hydracrylic acid <=> H2O + NADP + PPi + AMP + Propionyl-CoA (rxn25273)